A logical model


Species
- lactose synthetase_complex: symbol csa1; levels 0-1; fixed
- Nucleoside diphosphate kinase_complex_cell: symbol csa2; levels 0-1; fixed
- ribonucleoside reductase_complex_cell: symbol csa3; levels 0-1; fixed
- ribonucleoside reductase_complex_cell: symbol csa4; levels 0-1; fixed
- Nucleoside diphosphate kinase_complex_cell: symbol csa5; levels 0-1; fixed
- SIRT5:Nsp14_complex: symbol csa6; levels 0-1
- GLA:Nsp14_complex: symbol csa7; levels 0-1
- IMPDH2:Nsp14_complex: symbol csa8; levels 0-1
- D-Galactose_simple_molecule: symbol sa1; levels 0-1; CHEBI:27667; PubChem 439353
- _alpha_-D-Galactose_simple_molecule: symbol sa2; levels 0-1; CHEBI:28061; PubChem 439357
- GALM: symbol sa3; levels 0-1; fixed
- _alpha_-D-Galactose-1P_simple_molecule: symbol sa4; levels 0-1; CHEBI:17973; PubChem 123912
- GALK1: symbol sa5; levels 0-1; fixed
- ATP_simple_molecule: symbol sa6; levels 0-1; fixed; CHEBI:15422; PubChem 5957
- ADP_simple_molecule: symbol sa7; levels 0-1; CHEBI:16761; PubChem 6022
- UDP-_alpha_-D-Galactose_simple_molecule: symbol sa8; levels 0-1; CHEBI:66914; PubChem 18068
- UDP-_alpha_-D-Glucose_simple_molecule: symbol sa10; levels 0-1; fixed; CHEBI:46229; PubChem 8629
- _alpha_-D-Glucose-1-P_simple_molecule: symbol sa11; levels 0-1; CHEBI:29042; PubChem 439165
- GALT: symbol sa9; levels 0-1; fixed
- UGP2: symbol sa12; levels 0-1; fixed
- UTP_simple_molecule: symbol sa13; levels 0-1; CHEBI:15713; PubChem 6133
- PPi_simple_molecule: symbol sa18; levels 0-1; CHEBI:18361; PubChem 644102
- GALE: symbol sa19; levels 0-1; fixed
- Lactose_simple_molecule: symbol sa20; levels 0-1; CHEBI:17716; PubChem 440995
- _alpha_-D-Glucose_simple_molecule: symbol sa21; levels 0-1; CHEBI:28102; PubChem 79025
- UDP_simple_molecule: symbol sa22; levels 0-1; CHEBI:17659; PubChem 6031
- GLB1: symbol sa24; levels 0-1; fixed
- H2O_simple_molecule_cell: symbol sa25; levels 0-1; CHEBI:15377; PubChem 962
- Galacitol_simple_molecule: symbol sa27; levels 0-1; fixed; CHEBI:16813; PubChem 11850
- AKR1B1: symbol sa28; levels 0-1; fixed
- NADP_simple_molecule: symbol sa29; levels 0-1; CHEBI:18009; PubChem 5886
- NADPH_simple_molecule: symbol sa30; levels 0-1; CHEBI:16474; PubChem 5884
- H_simple_molecule: symbol sa31; levels 0-1; CHEBI:24636; PubChem 1038
- Melibiose_simple_molecule: symbol sa33; levels 0-1; fixed; CHEBI:28053; PubChem 440658
- Nsp14_cell: symbol sa35; levels 0-1; fixed
- Raffinose_simple_molecule: symbol sa49; levels 0-1; CHEBI:16634; PubChem 439242
- Sucrose_simple_molecule: symbol sa51; levels 0-1; CHEBI:17992; PubChem 5988
- Stachyose_simple_molecule: symbol sa53; levels 0-1; fixed; CHEBI:17164; PubChem 439531
- GLA: symbol sa55; levels 0-1; fixed
- LCT: symbol sa57; levels 0-1; fixed
- Migalastat_drug: symbol sa58; levels 0-1; fixed; CHEBI:135923; PubChem 176077
- Nicotinamide_simple_molecule: symbol sa66; levels 0-1; CHEBI:17154; PubChem 936
- N-Ribosyl-nicotinamide_simple_molecule: symbol sa68; levels 0-1; CHEBI:15927; PubChem 439924
- Nicotinamide D-ribonucleotide_simple_molecule: symbol sa69; levels 0-1; CHEBI:16171; PubChem 14180
- NAD_simple_molecule: symbol sa70; levels 0-1; CHEBI:15846; PubChem 5892
- Deamino-NAD_simple_molecule: symbol sa71; levels 0-1; CHEBI:18304; PubChem 135421870
- Nicotinate D-ribonucleotide_simple_molecule: symbol sa72; levels 0-1; CHEBI:15763; PubChem 121992
- NADK: symbol sa75; levels 0-1; fixed
- NADH_simple_molecule: symbol sa79; levels 0-1; CHEBI:16908; PubChem 439153
- NNT: symbol sa80; levels 0-1; fixed
- NADSYN1: symbol sa84; levels 0-1; fixed
- L-Glutamine_simple_molecule: symbol sa85; levels 0-1; fixed; CHEBI:18050; PubChem 5961
- L-Glutamate_simple_molecule: symbol sa86; levels 0-1; CHEBI:16015; PubChem 33032
- NMNAT2: symbol sa91; levels 0-1; fixed
- NMNAT1: symbol sa92; levels 0-1; fixed
- NMNAT3: symbol sa93; levels 0-1; fixed
- ENPP1: symbol sa94; levels 0-1; fixed
- ENPP3: symbol sa95; levels 0-1; fixed
- AMP_simple_molecule: symbol sa97; levels 0-1; CHEBI:16027; PubChem 6083
- Pi_simple_molecule: symbol sa99; levels 0-1; CHEBI:18367; PubChem 1061
- NT5E: symbol sa100; levels 0-1; fixed
- NRK1: symbol sa104; levels 0-1; fixed
- nicotinate-adenine dinucleotide phosphate_simple_molecule: symbol sa107; levels 0-1; CHEBI:75967; PubChem 71768143
- NAMPT: symbol sa108; levels 0-1; fixed
- 5-phospho-_alpha_-D-ribose 1-diphosphate_simple_molecule: symbol sa110; levels 0-1; CHEBI:17111; PubChem 7339
- _alpha_-D-Ribose 1-phosphate_simple_molecule: symbol sa112; levels 0-1; CHEBI:16300; PubChem 439236
- PNP: symbol sa113; levels 0-1; fixed
- Histone N6-acetyl-L-lysine_simple_molecule: symbol sa115; levels 0-1; fixed
- Histone-L-lysine_simple_molecule: symbol sa116; levels 0-1; CHEBI:5738
- O-Acetyl-ADP-ribose_simple_molecule: symbol sa117; levels 0-1; CHEBI:76279; PubChem 72193709
- H2O_simple_molecule_mitochondrion: symbol sa119; levels 0-1; fixed; CHEBI:15377; PubChem 962
- Nsp14_mitochondrion: symbol sa120; levels 0-1; fixed
- CD38: symbol sa121; levels 0-1; fixed
- ADP-D-ribose_simple_molecule: symbol sa124; levels 0-1; CHEBI:16960; PubChem 33576
- Quinolinate_simple_molecule: symbol sa131; levels 0-1; fixed; CHEBI:16675; PubChem 1066
- QPRT: symbol sa132; levels 0-1; fixed
- CO2_simple_molecule: symbol sa136; levels 0-1; CHEBI:16526; PubChem 280
- Nicotinate_simple_molecule: symbol sa137; levels 0-1; fixed; CHEBI:32544; PubChem 937
- NAPRT1: symbol sa138; levels 0-1; fixed
- _alpha_D-Ribose 1P_simple_molecule: symbol sa145; levels 0-1; fixed; CHEBI:16300; PubChem 439236
- D-Ribose 5P_simple_molecule: symbol sa146; levels 0-1; CHEBI:78679; PubChem 439167
- PGM2: symbol sa147; levels 0-1; fixed
- PRPS1: symbol sa148; levels 0-1; fixed
- PRPS2: symbol sa149; levels 0-1; fixed
- PRPS1L1: symbol sa151; levels 0-1; fixed
- 5-phospho-beta-D-ribosylamine_simple_molecule: symbol sa153; levels 0-1; CHEBI:37737; PubChem 439905
- PPAT: symbol sa158; levels 0-1; fixed
- 5-phospho-beta-D-ribosylglycinamide_simple_molecule: symbol sa159; levels 0-1; CHEBI:143788; PubChem 129630972
- GART: symbol sa160; levels 0-1; fixed
- Glycine_simple_molecule: symbol sa162; levels 0-1; fixed; CHEBI:15428; PubChem 750
- 5-phosphoribosyl-N-formylglycinamide_simple_molecule: symbol sa166; levels 0-1; PubChem 129652037
- 10-Formyltetrahydrofolate_simple_molecule: symbol sa167; levels 0-1; fixed; CHEBI:15637; PubChem 135450591
- Tetrahydrofolate_simple_molecule: symbol sa168; levels 0-1; CHEBI:67016; PubChem 135444742
- 2-(Formamido)-N1-(5'-phosphoribosyl)acetamidine_simple_molecule: symbol sa170; levels 0-1; PubChem 5462266
- PFAS: symbol sa171; levels 0-1; fixed
- Aminoimidazole ribotide_simple_molecule: symbol sa179; levels 0-1; CHEBI:138560; PubChem 161500
- 1-(5-Phospho-D-ribosyl)-5-amino-4-imidazolecarboxylate_simple_molecule: symbol sa184; levels 0-1; CHEBI:28413; PubChem 165388
- PAICS: symbol sa185; levels 0-1; fixed
- 1-(5'-Phosphoribosyl)-5-amino-4-(N-succinocarboxamide)-imidazole_simple_molecule: symbol sa189; levels 0-1; CHEBI:18319; PubChem 160666
- L-Aspartate_simple_molecule: symbol sa194; levels 0-1; fixed; CHEBI:17053; PubChem 5960
- 1-(5'-Phosphoribosyl)-5-amino-4-imidazolecarboxamide_simple_molecule: symbol sa195; levels 0-1; CHEBI:18406; PubChem 65110
- Fumarate_simple_molecule: symbol sa196; levels 0-1; CHEBI:29806; PubChem 5460307
- ADSL: symbol sa197; levels 0-1; fixed
- 1-(5'-Phosphoribosyl)-5-formamido-4-imidazolecarboxamide_simple_molecule: symbol sa198; levels 0-1; CHEBI:18381; PubChem 166760
- ATIC: symbol sa199; levels 0-1; fixed
- IMP_simple_molecule: symbol sa202; levels 0-1; CHEBI:17202; PubChem 135398640
- XMP_simple_molecule: symbol sa204; levels 0-1; CHEBI:15652; PubChem 73323
- IMPDH2: symbol sa209; levels 0-1; fixed
- IMPDH1: symbol sa210; levels 0-1; fixed
- Merimepodib_drug: symbol sa212; levels 0-1; fixed; PubChem 53241
- Mycophenolic acid_drug: symbol sa213; levels 0-1; fixed; CHEBI:168396; PubChem 446541
- Ribavirin_drug: symbol sa214; levels 0-1; fixed; CHEBI:63580; PubChem 37542
- GMP_simple_molecule: symbol sa215; levels 0-1; CHEBI:17345; PubChem 135398631
- GMPS: symbol sa216; levels 0-1; fixed
- GDP_simple_molecule: symbol sa225; levels 0-1; CHEBI:17552; PubChem 135398619
- GUK1: symbol sa226; levels 0-1; fixed
- GTP_simple_molecule: symbol sa229; levels 0-1; CHEBI:15996; PubChem 35398633
- NME3: symbol sa232; levels 0-1; fixed
- NME5: symbol sa235; levels 0-1; fixed
- NME6: symbol sa236; levels 0-1; fixed
- NME7: symbol sa237; levels 0-1; fixed
- dGDP_simple_molecule: symbol sa238; levels 0-1; CHEBI:28862; PubChem 135398595
- Thioredoxin disulfide_simple_molecule: symbol sa241; levels 0-1; CHEBI:18191
- Thioredoxin_simple_molecule: symbol sa242; levels 0-1; fixed; CHEBI:15033
- dGTP_simple_molecule: symbol sa245; levels 0-1; CHEBI:16497; PubChem 135398599
- dGMP_simple_molecule: symbol sa248; levels 0-1; CHEBI:16192; PubChem 135398597
- Deoxyguanosine_simple_molecule: symbol sa251; levels 0-1; fixed; CHEBI:17172; PubChem 135398592
- DCK: symbol sa255; levels 0-1; fixed
- Guanine_simple_molecule: symbol sa256; levels 0-1; CHEBI:16235; PubChem 135398634
- Guanosine_simple_molecule: symbol sa257; levels 0-1; CHEBI:16750; PubChem 135398635
- 2-deoxy-_alpha_-D-ribose 1-phosphate_simple_molecule: symbol sa260; levels 0-1; CHEBI:28542; PubChem 439287
- ITPA: symbol sa264; levels 0-1; fixed
- HPRT1: symbol sa267; levels 0-1; fixed
- ENTPD2: symbol sa277; levels 0-1; fixed
- NTPCR: symbol sa283; levels 0-1; fixed
- ENTPD4: symbol sa290; levels 0-1; fixed
- ENTPD5: symbol sa291; levels 0-1; fixed
- ENTPD6: symbol sa292; levels 0-1; fixed
- CANT1: symbol sa293; levels 0-1; fixed
- Ammonium_simple_molecule: symbol sa294; levels 0-1; CHEBI:28938; PubChem 223
- GMPR: symbol sa299; levels 0-1; fixed
- GMPR2: symbol sa300; levels 0-1; fixed
- AMPD1: symbol sa304; levels 0-1; fixed
- AMDP2: symbol sa305; levels 0-1; fixed
- AMPD3: symbol sa306; levels 0-1; fixed
- Xanthosine_simple_molecule: symbol sa308; levels 0-1; CHEBI:18107; PubChem 64959
- Xanthine_simple_molecule: symbol sa309; levels 0-1; CHEBI:15318; PubChem 1188
- Inosine_simple_molecule: symbol sa313; levels 0-1; CHEBI:17596; PubChem 35398641
- Hypoxanthine_simple_molecule: symbol sa317; levels 0-1; CHEBI:17368; PubChem 135398638
- XDH: symbol sa321; levels 0-1; fixed
- GDA: symbol sa326; levels 0-1; fixed
- Adenosine_simple_molecule: symbol sa333; levels 0-1; CHEBI:16335; PubChem 60961
- ADA: symbol sa337; levels 0-1; fixed
- ADK: symbol sa342; levels 0-1; fixed
- Adenine_simple_molecule: symbol sa346; levels 0-1; CHEBI:16708; PubChem 190
- APRT: symbol sa350; levels 0-1; fixed
- Deoxyinosine_simple_molecule: symbol sa355; levels 0-1; CHEBI:28997; PubChem 135398593
- Deoxyadenosine_simple_molecule: symbol sa359; levels 0-1; fixed; CHEBI:17256; PubChem 13730
- dAMP_simple_molecule: symbol sa364; levels 0-1; CHEBI:17713; PubChem 12599
- dADP_simple_molecule: symbol sa369; levels 0-1; CHEBI:16174; PubChem 188966
- AK5: symbol sa370; levels 0-1; fixed
- dATP_simple_molecule: symbol sa373; levels 0-1; CHEBI:16284; PubChem 15993
- AK8: symbol sa390; levels 0-1; fixed
- AK7: symbol sa391; levels 0-1; fixed
- AK1: symbol sa392; levels 0-1; fixed
- SIRT5: symbol sa403; levels 0-1; fixed
- Guanine nucleotide synthesis_phenotype: symbol sa411; levels 0-1
- Urea cycle_phenotype: symbol sa412; levels 0-1

Logical rules
- SIRT5:Nsp14_complex: level 1 if sa403 = 1 and sa120 = 1; otherwise 0
   inputs: SIRT5 (activates), Nsp14_mitochondrion (activates)
- GLA:Nsp14_complex: level 1 if sa55 = 1 and sa35 = 1; otherwise 0
   inputs: GLA (activates), Nsp14_cell (activates)
- IMPDH2:Nsp14_complex: level 1 if sa209 = 1 and sa35 = 1; otherwise 0
   inputs: IMPDH2 (activates), Nsp14_cell (activates)
- D-Galactose_simple_molecule: level 1 if (sa24 = 1 or sa57 = 1) and sa20 = 1 and sa25 = 1 or sa27 = 1 and sa29 = 1 and sa28 = 1 or (sa55 = 1 or csa7 = 1) and sa33 = 1 and sa25 = 1 and sa58 = 0 or (sa55 = 1 or csa7 = 1) and sa49 = 1 and sa25 = 1 and sa58 = 0 or (sa55 = 1 or csa7 = 1) and sa53 = 1 and sa25 = 1 and sa58 = 0; otherwise 0
   inputs: Lactose_simple_molecule (activates), H2O_simple_molecule_cell (activates), GLB1 (activates), LCT (activates), Galacitol_simple_molecule (activates), NADP_simple_molecule (activates), AKR1B1 (activates), Melibiose_simple_molecule (activates), GLA (activates), GLA:Nsp14_complex (activates), Migalastat_drug (inhibits), Raffinose_simple_molecule (activates), Stachyose_simple_molecule (activates)
   PMID 5822067, PMID 30201105, PMID 16661511, PMID 976079, PMID 10866822, PMID 976079
   from KEGG
- _alpha_-D-Galactose_simple_molecule: level 1 if sa1 = 1 and sa3 = 1; otherwise 0
   inputs: D-Galactose_simple_molecule (activates), GALM (activates)
   PMID 9778377, PMID 15026423
- _alpha_-D-Galactose-1P_simple_molecule: level 1 if sa2 = 1 and sa6 = 1 and sa5 = 1; otherwise 0
   inputs: _alpha_-D-Galactose_simple_molecule (activates), ATP_simple_molecule (activates), GALK1 (activates)
   PMID 14596685
- ADP_simple_molecule: level 1 if sa2 = 1 and sa6 = 1 and sa5 = 1 or sa70 = 1 and sa6 = 1 and sa75 = 1 or sa71 = 1 and sa85 = 1 and sa6 = 1 and sa25 = 1 and sa84 = 1 or sa68 = 1 and sa6 = 1 and sa104 = 1 or sa137 = 1 and sa110 = 1 and sa25 = 1 and sa6 = 1 and sa138 = 1 or sa153 = 1 and sa162 = 1 and sa6 = 1 and sa160 = 1 or sa166 = 1 and sa85 = 1 and sa6 = 1 and sa25 = 1 and sa171 = 1 or sa170 = 1 and sa6 = 1 and sa160 = 1 or sa184 = 1 and sa194 = 1 and sa6 = 1 and sa185 = 1 or sa215 = 1 and sa6 = 1 and sa226 = 1 or (sa232 = 1 or csa2 = 1 or sa235 = 1 or sa236 = 1 or sa237 = 1) and sa225 = 1 and sa6 = 1 or (sa232 = 1 or csa2 = 1 or sa237 = 1 or sa236 = 1 or sa235 = 1) and sa238 = 1 and sa6 = 1 or sa248 = 1 and sa6 = 1 and sa226 = 1 or sa251 = 1 and sa6 = 1 and sa255 = 1 or sa333 = 1 and sa6 = 1 and sa342 = 1 or (sa391 = 1 or sa392 = 1 or sa390 = 1 or sa370 = 1) and sa97 = 1 and sa6 = 1 or sa359 = 1 and sa6 = 1 and sa255 = 1 or sa364 = 1 and sa6 = 1 and sa370 = 1 or (csa5 = 1 or sa235 = 1 or sa232 = 1 or sa236 = 1 or sa237 = 1) and sa369 = 1 and sa6 = 1 or (sa391 = 1 or sa392 = 1 or sa390 = 1 or sa370 = 1) and sa97 = 1 and sa6 = 1; otherwise 0
   inputs: _alpha_-D-Galactose_simple_molecule (activates), ATP_simple_molecule (activates), GALK1 (activates), NAD_simple_molecule (activates), NADK (activates), Deamino-NAD_simple_molecule (activates), L-Glutamine_simple_molecule (activates), H2O_simple_molecule_cell (activates), NADSYN1 (activates), N-Ribosyl-nicotinamide_simple_molecule (activates), NRK1 (activates), Nicotinate_simple_molecule (activates), 5-phospho-_alpha_-D-ribose 1-diphosphate_simple_molecule (activates), NAPRT1 (activates), 5-phospho-beta-D-ribosylamine_simple_molecule (activates), Glycine_simple_molecule (activates), GART (activates), 5-phosphoribosyl-N-formylglycinamide_simple_molecule (activates), PFAS (activates), 2-(Formamido)-N1-(5'-phosphoribosyl)acetamidine_simple_molecule (activates), 1-(5-Phospho-D-ribosyl)-5-amino-4-imidazolecarboxylate_simple_molecule (activates), L-Aspartate_simple_molecule (activates), PAICS (activates), GMP_simple_molecule (activates), GUK1 (activates), GDP_simple_molecule (activates), NME3 (activates), Nucleoside diphosphate kinase_complex_cell (csa2) (activates), NME5 (activates), NME6 (activates), NME7 (activates), dGDP_simple_molecule (activates), dGMP_simple_molecule (activates), Deoxyguanosine_simple_molecule (activates), DCK (activates), Adenosine_simple_molecule (activates), ADK (activates), AMP_simple_molecule (activates), AK7 (activates), AK1 (activates), AK8 (activates), AK5 (activates), Deoxyadenosine_simple_molecule (activates), dAMP_simple_molecule (activates), dADP_simple_molecule (activates), Nucleoside diphosphate kinase_complex_cell (csa5) (activates)
   PMID 14596685, PMID 11594753, PMID 13717627, PMID 14907738, PMID 4324895, PMID 13563520
- UDP-_alpha_-D-Galactose_simple_molecule: level 1 if sa4 = 1 and sa10 = 1 and sa9 = 1 or sa10 = 1 and sa19 = 1; otherwise 0
   inputs: _alpha_-D-Galactose-1P_simple_molecule (activates), UDP-_alpha_-D-Glucose_simple_molecule (activates), GALT (activates), GALE (activates)
   PMID 13260264, PMID 31827638
- _alpha_-D-Glucose-1-P_simple_molecule: level 1 if sa4 = 1 and sa10 = 1 and sa9 = 1 or sa10 = 1 and sa18 = 1 and sa12 = 1; otherwise 0
   inputs: _alpha_-D-Galactose-1P_simple_molecule (activates), UDP-_alpha_-D-Glucose_simple_molecule (activates), GALT (activates), PPi_simple_molecule (activates), UGP2 (activates)
   PMID 13260264, PMID 30816613
- UTP_simple_molecule: level 1 if sa10 = 1 and sa18 = 1 and sa12 = 1; otherwise 0
   inputs: UDP-_alpha_-D-Glucose_simple_molecule (activates), PPi_simple_molecule (activates), UGP2 (activates)
   PMID 30816613
- PPi_simple_molecule: level 1 if (sa91 = 1 or sa92 = 1 or sa93 = 1) and sa69 = 1 and sa6 = 1 and sa31 = 1 or sa66 = 1 and sa110 = 1 and sa108 = 1 or (sa92 = 1 or sa91 = 1 or sa93 = 1) and sa72 = 1 and sa31 = 1 and sa6 = 1 or sa131 = 1 and sa110 = 1 and sa31 = 1 and sa31 = 1 and sa132 = 1 or sa137 = 1 and sa110 = 1 and sa25 = 1 and sa6 = 1 and sa138 = 1 or sa110 = 1 and sa25 = 1 and sa85 = 1 and sa158 = 1 or sa204 = 1 and sa25 = 1 and sa6 = 1 and sa85 = 1 and sa216 = 1 or (sa264 = 1 or sa94 = 1 or sa95 = 1) and sa245 = 1 and sa25 = 1 or sa256 = 1 and sa110 = 1 and sa267 = 1 or sa317 = 1 and sa110 = 1 and sa267 = 1 or sa346 = 1 and sa110 = 1 and sa350 = 1; otherwise 0
   inputs: Nicotinamide D-ribonucleotide_simple_molecule (activates), ATP_simple_molecule (activates), H_simple_molecule (activates), NMNAT2 (activates), NMNAT1 (activates), NMNAT3 (activates), Nicotinamide_simple_molecule (activates), 5-phospho-_alpha_-D-ribose 1-diphosphate_simple_molecule (activates), NAMPT (activates), Nicotinate D-ribonucleotide_simple_molecule (activates), Quinolinate_simple_molecule (activates), QPRT (activates), Nicotinate_simple_molecule (activates), H2O_simple_molecule_cell (activates), NAPRT1 (activates), L-Glutamine_simple_molecule (activates), PPAT (activates), XMP_simple_molecule (activates), GMPS (activates), dGTP_simple_molecule (activates), ITPA (activates), ENPP1 (activates), ENPP3 (activates), Guanine_simple_molecule (activates), HPRT1 (activates), Hypoxanthine_simple_molecule (activates), Adenine_simple_molecule (activates), APRT (activates)
   PMID 13684981, PMID 13416279, PMID 13717628, PMID 5320648, PMID 14165928, PMID 4324895
- Lactose_simple_molecule: level 1 if sa8 = 1 and sa21 = 1 and csa1 = 1; otherwise 0
   inputs: UDP-_alpha_-D-Galactose_simple_molecule (activates), _alpha_-D-Glucose_simple_molecule (activates), lactose synthetase_complex (activates)
   PMID 11947697
- _alpha_-D-Glucose_simple_molecule: level 1 if (sa24 = 1 or sa57 = 1) and sa20 = 1 and sa25 = 1 or (sa55 = 1 or csa7 = 1) and sa33 = 1 and sa25 = 1 and sa58 = 0; otherwise 0
   inputs: Lactose_simple_molecule (activates), H2O_simple_molecule_cell (activates), GLB1 (activates), LCT (activates), Melibiose_simple_molecule (activates), GLA (activates), GLA:Nsp14_complex (activates), Migalastat_drug (inhibits)
   PMID 5822067, PMID 16661511, PMID 976079, PMID 10866822
- UDP_simple_molecule: level 1 if sa8 = 1 and sa21 = 1 and csa1 = 1; otherwise 0
   inputs: UDP-_alpha_-D-Galactose_simple_molecule (activates), _alpha_-D-Glucose_simple_molecule (activates), lactose synthetase_complex (activates)
   PMID 11947697
- H2O_simple_molecule_cell: level 1 if sa198 = 1 and sa199 = 1 or sa225 = 1 and sa242 = 1 and csa3 = 1 or sa7 = 1 and sa242 = 1 and csa4 = 1; otherwise 0
   inputs: 1-(5'-Phosphoribosyl)-5-formamido-4-imidazolecarboxamide_simple_molecule (activates), ATIC (activates), GDP_simple_molecule (activates), Thioredoxin_simple_molecule (activates), ribonucleoside reductase_complex_cell (csa3) (activates), ADP_simple_molecule (activates), ribonucleoside reductase_complex_cell (csa4) (activates)
   PMID 13502325, PMID 4543472, PMID 4543472
- NADP_simple_molecule: level 1 if sa70 = 1 and sa6 = 1 and sa75 = 1 or sa70 = 1 and sa30 = 1 and sa80 = 1; otherwise 0
   inputs: NAD_simple_molecule (activates), ATP_simple_molecule (activates), NADK (activates), NADPH_simple_molecule (activates), NNT (activates)
   PMID 11594753
- NADPH_simple_molecule: level 1 if sa27 = 1 and sa29 = 1 and sa28 = 1 or (sa299 = 1 or sa300 = 1) and sa202 = 1 and sa294 = 1 and sa29 = 1; otherwise 0
   inputs: Galacitol_simple_molecule (activates), NADP_simple_molecule (activates), AKR1B1 (activates), IMP_simple_molecule (activates), Ammonium_simple_molecule (activates), GMPR (activates), GMPR2 (activates)
   PMID 30201105
- H_simple_molecule: level 1 if sa27 = 1 and sa29 = 1 and sa28 = 1 or sa70 = 1 and sa6 = 1 and sa75 = 1 or sa71 = 1 and sa85 = 1 and sa6 = 1 and sa25 = 1 and sa84 = 1 or sa68 = 1 and sa6 = 1 and sa104 = 1 or sa70 = 1 and sa25 = 1 and sa121 = 1 or sa153 = 1 and sa162 = 1 and sa6 = 1 and sa160 = 1 or sa159 = 1 and sa167 = 1 and sa160 = 1 or sa166 = 1 and sa85 = 1 and sa6 = 1 and sa25 = 1 and sa171 = 1 or sa170 = 1 and sa6 = 1 and sa160 = 1 or sa179 = 1 and sa136 = 1 and sa185 = 1 or sa179 = 1 and sa136 = 1 and sa185 = 1 or sa184 = 1 and sa194 = 1 and sa6 = 1 and sa185 = 1 or (sa210 = 1 or sa209 = 1 or csa8 = 1) and sa202 = 1 and sa70 = 1 and sa25 = 1 and sa213 = 0 and sa212 = 0 and sa214 = 0 or sa204 = 1 and sa25 = 1 and sa6 = 1 and sa85 = 1 and sa216 = 1 or sa204 = 1 and sa25 = 1 and sa6 = 1 and sa85 = 1 and sa216 = 1 or sa251 = 1 and sa6 = 1 and sa255 = 1 or (sa264 = 1 or sa94 = 1 or sa95 = 1) and sa245 = 1 and sa25 = 1 or sa229 = 1 and sa25 = 1 and sa277 = 1 or sa229 = 1 and sa25 = 1 and sa277 = 1 or (sa277 = 1 or sa283 = 1) and sa229 = 1 and sa25 = 1 or (sa277 = 1 or sa290 = 1 or sa291 = 1 or sa292 = 1 or sa293 = 1) and sa225 = 1 and sa25 = 1 or (sa299 = 1 or sa300 = 1) and sa202 = 1 and sa294 = 1 and sa29 = 1 or (sa299 = 1 or sa300 = 1) and sa202 = 1 and sa294 = 1 and sa29 = 1 or sa317 = 1 and sa70 = 1 and sa25 = 1 and sa321 = 1 or sa333 = 1 and sa6 = 1 and sa342 = 1 or sa359 = 1 and sa6 = 1 and sa255 = 1; otherwise 0
   inputs: Galacitol_simple_molecule (activates), NADP_simple_molecule (activates), AKR1B1 (activates), NAD_simple_molecule (activates), ATP_simple_molecule (activates), NADK (activates), Deamino-NAD_simple_molecule (activates), L-Glutamine_simple_molecule (activates), H2O_simple_molecule_cell (activates), NADSYN1 (activates), N-Ribosyl-nicotinamide_simple_molecule (activates), NRK1 (activates), CD38 (activates), 5-phospho-beta-D-ribosylamine_simple_molecule (activates), Glycine_simple_molecule (activates), GART (activates), 5-phospho-beta-D-ribosylglycinamide_simple_molecule (activates), 10-Formyltetrahydrofolate_simple_molecule (activates), 5-phosphoribosyl-N-formylglycinamide_simple_molecule (activates), PFAS (activates), 2-(Formamido)-N1-(5'-phosphoribosyl)acetamidine_simple_molecule (activates), Aminoimidazole ribotide_simple_molecule (activates), CO2_simple_molecule (activates), PAICS (activates), 1-(5-Phospho-D-ribosyl)-5-amino-4-imidazolecarboxylate_simple_molecule (activates), L-Aspartate_simple_molecule (activates), IMP_simple_molecule (activates), IMPDH1 (activates), IMPDH2 (activates), IMPDH2:Nsp14_complex (activates), Mycophenolic acid_drug (inhibits), Merimepodib_drug (inhibits), Ribavirin_drug (inhibits), XMP_simple_molecule (activates), GMPS (activates), Deoxyguanosine_simple_molecule (activates), DCK (activates), dGTP_simple_molecule (activates), ITPA (activates), ENPP1 (activates), ENPP3 (activates), GTP_simple_molecule (activates), ENTPD2 (activates), NTPCR (activates), GDP_simple_molecule (activates), ENTPD4 (activates), ENTPD5 (activates), ENTPD6 (activates), CANT1 (activates), Ammonium_simple_molecule (activates), GMPR (activates), GMPR2 (activates), Hypoxanthine_simple_molecule (activates), XDH (activates), Adenosine_simple_molecule (activates), ADK (activates), Deoxyadenosine_simple_molecule (activates)
   PMID 30201105, PMID 11594753, PMID 13717627, PMID 14907738, PMID 11866528, PMID 13563520

This is source (SBML model, repository sybila/biodivine-boolean-models). (part 1 of 2)